Organism: Bacillus subtilis 168
Source: SubtiWiki

Genes in order:
1. yxbB (BSU_39890): putative S-adenosyl-L-methionine-dependent methyltransferase
2. yxbA (BSU_39900): putative D-aspartate ligase
3. yxnB (BSU_39910): unknown

Repressed by: abrB, codY
Sigma factor: sigA

Operon: yxbB to yxnB operon
